Copper
Xenopus laevis, Comparative Toxicogenomics Database, MeSH D003300

Copper results in decreased activity of protein:
- GAPDH (PMID 12798935)

Interactions in context:
- APP protein binds to and results in increased susceptibility to Copper (PMID 11784781)
